PCDH7
Organism: Homo sapiens
Protein name: Protocadherin-7

Ligands in cell-cell communication lists:
- DSG2 (Desmoglein-2): listed by NicheNet v1; predicted
- JAG2 (Protein jagged-2): listed by NicheNet v1; predicted
- TNF (Tumor necrosis factor): listed by NicheNet v1; predicted